Text mining of the figure suggests these Homo sapiens genes: MPHOSPH9, ITGA9, JKAMP, NANOG, IFIT1, NAIP, FAT3, RARA, TNFAIP3, JUN, PTEN, CNNM3, IFNGR2, LPL, TES, ACSL4, CAST, ASB7, RICTOR, HNF1A, SMPD4, SGPP2, IFIT2, ANK3

Caption: Prediction of the target associations of the circRNA-microRNA-mRNA network. circRNA-microRNA-mRNA networks of the target genes associated with Wnt signaling pathway, cell junctions, cell cycle and division, stem cell, metabolism and inflammation of (A) novel_circ_002561. Prediction of the target associations of the circRNA-microRNA-mRNA network. circRNA-microRNA-mRNA networks of the target genes associated with Wnt signaling pathway, cell junctions, cell cycle and division, stem cell, metabolism and inflammation of (B) novel_circ_000176 and (C) novel_circ_000189. circRNA, circular RNA.
Paper: Circular RNA profile in liver tissue of EpCAM knockout mice. Yanhong Yang, et al. Int J Mol Med. 2019 Sep;44(3):1063-1077. PMC6657977, F7
Pathway figure: Circular RNA profile in liver tissue of EpCAM knockout mice
